Curated chemical-gene interactions, Comparative Toxicogenomics Database
Organism: organism not stated

Interactions in context:
- the compound binds to and results in decreased activity of HRH1 protein (PMID 11291777)

Compound: mizolastine (MeSH C076170)
